POMC (proopiomelanocortin)
Homo sapiens, OmniPath curated transcription factor targets

Targets, with the resources that list them (1):
- TAS1R3 (taste 1 receptor member 3): KEGG
